CellML model, repository biosimulations/biosimulations-physiome: electrolytes_model

Encapsulation grouping component containing all the components in the Electrolytes Model. The inputs and outputs of the Electrolytes Model must be passed by this component.
EL1, EL2, and EL3: The rate of intake of sodium (NAINT) is equal to the normal rate of sodium intake (NID) times a salt appetite multiplier factor (STH). The rate of change of sodium in the extracellular fluid (NED) is equal to the rate of intake of sodium (NAINT), minus the rate of excretion of sodium in the urine (NOD), plus sodium entering the body in transfused plasma (TRPL). EL4: The instantaneous quantity of sodium in the extracellular fluid (NAE) is calculated by integrating with respect to time the rate of change of sodium in the extracellular fluid (NED). EL5: The concentration of sodium in the extracellular fluid (CNA) is equal to the quantity of sodium in the extracellular fluid (NAE) divided by the extracellular fluid volume (VEC).
EL1, EL2, and EL3: The rate of intake of sodium (NAINT) is equal to the normal rate of sodium intake (NID) times a salt appetite multiplier factor (STH). The rate of change of sodium in the extracellular fluid (NED) is equal to the rate of intake of sodium (NAINT), minus the rate of excretion of sodium in the urine (NOD), plus sodium entering the body in transfused plasma (TRPL).
EL4: The instantaneous quantity of sodium in the extracellular fluid (NAE) is calculated by integrating with respect to time the rate of change of sodium in the extracellular fluid (NED).
EL5: The concentration of sodium in the extracellular fluid (CNA) is equal to the quantity of sodium in the extracellular fluid (NAE) divided by the extracellular fluid volume (VEC).
EL9, EL10, and EL11: Calculation of an aldosterone multiplier factor for the effect of aldosterone (AMK) on the distribution of potassium across the cell membranes. The variable (ALCLK) is a sensitivity control for adjusting the effect of the aldosterone on the cellular membrane distribution relationship of potassium on the two sides of the cell membranes.

Component extracellular_Na_concentration
  values: NAE = NAE_init monovalent mEq
  NED = NID * STH - NOD + TRPL * 142
  d(NAE)/dtime = NED
  CNA = NAE / VEC
Component aldosterone_effect_on_cellular_K_distribution
  AMK1 = (AMK - 1) * ALCLK + 1
Component extracellular_K_concentration
  values: KTOT = KTOT_init monovalent mEq
  KTOTD = KID - KOD
  d(KTOT)/dtime = KTOTD
  KE = (KTOT - 3000) / (AMK1 * 9.3333)
  CKE = KE / VEC
Component intracellular_K_concentration
  KI = KTOT - KE
  CKI = KI / VIC
Component intracellular_fluid_volume
  values: VIC = VIC_init litre
  CCD = CKI - CNA
  VID = CCD * VIDML
  d(VIC)/dtime = VID
Component total_body_water
  values: VTW = VTW_init litre
  d(VTW)/dtime = TVD - VUD
Component extracellular_fluid_volume
  VEC = VTW - VIC